Overview of the biosynthetic pathway of peptidoglycan and teichoic acid in B
Inhibition of the First Step in Synthesis of the Mycobacterial Cell Wall Core, Catalyzed by the GlcNAc-1-phosphate Transferase WecA, by the Novel Caprazamycin Derivative CPZEN-45. Yoshimasa Ishizaki, et al. J Biol Chem. 2013 Oct 18;288(42):30309-30319. PMC3798496, F8

Overview of the biosynthetic pathway of peptidoglycan and teichoic acid in B. subtilis 168 (modified from Ref. ) (A) and the biosynthetic pathway of peptidoglycan and mycolylarabinogalactan in M. tuberculosis (B). MurX and WecA are the orthologs of MraY and TagO in B. subtilis, respectively.

Candidate Homo sapiens genes, from OCR of the figure and alias matching: GALT, MATN1
